EC 3.2.1.67: galacturonan 1,4-alpha-galacturonidase (BRENDA) (part 3 of 5)
Reaction: [(1->4)-alpha-D-galacturonide]n + H2O = [(1->4)-alpha-D-galacturonide]n-1 + D-galacturonate

Quiroga, E.N.; Sgariglia, M.A.; Molina, C.F.; Sampietro, D.A.; Soberon, J.R.; Vattuone, M.A. Purification and characterization of an exo-polygalacturonase from Pycnoporus sanguineus (2009), Mycol. Res., 113, 1404-1410.
Organisms: Trametes sanguinea
Natural substrates and products: citric pectin + H2O -> galacturonic acid + ?; PGase I is an exocellular enzyme releasing galacturonic acid; polygalacturonic acid + H2O -> galacturonic acid + ?
Substrates and products: digalacturonate + H2O -> 2 galacturonate; polygalacturonic acid + H2O -> galacturonic acid + ? (preferred substrate)
KM: kinetics
Expression: up-regulated (growth on citrus fruit pectin induces the enzyme)
Localisation: extracellular
Source tissue: mycelium
Post-translational modification: glycoprotein (the enzyme is N-glycosylated)
Subunits: monomer (1 * 42000, PGase I, SDS-PAGE and PAGE)
Molecular weight: 42000 Da (1 * 42000, PGase I, SDS-PAGE and PAGE)
pH optimum: 4.8 (PGase I)
pH range: 2.8-10 (PGase I)
Temperature optimum: 50-60 °C (PGase I)
Temperature range: 20-70 °C (PGase I)
pH stability: 3.8-8 (purified PGase I, stable)
Thermal stability: 20-60 °C (at pH 4.8 the activity of the purified PGase I increases from 20 to 60°C, decreasing rapidly beyond); 70 °C (purified PGase I, 30 min, loss of 57% activity); 80 °C (purified PGase I, 30 min, loss of 90% activity)
Purification: soluble native PGase I 200fold by ammonium sulfate fractionation and gel filtration to homogeneity
Names used: exo-PGase; exo-polygalacturonase; PGase I

Buga, M.; Ibrahim, S.; Nok, A. Physico-chemical characteristics of immobilized polygalacturonase from Aspergillus niger (SA6) (2010), Afr. J. Biotechnol., 9, 8934-8943.
Organisms: Aspergillus niger, Aspergillus niger SA6
Substrates and products: citric pectin + H2O -> D-galacturonic acid + ? [Aspergillus niger, Aspergillus niger SA6]
Specific activity: 26.99 µmol/min/mg (crude enzyme, at pH 4.5 and 40°C) [Aspergillus niger]; 246 µmol/min/mg (after 9.1fold purification, at pH 4.5 and 40°C) [Aspergillus niger]
Subunits: heterodimer (1 * 40000 + 1 * 35000, endo- and exo-polygalacturonase, SDS-PAGE) [Aspergillus niger]
Molecular weight: 35000 Da (1 * 40000 + 1 * 35000, endo- and exo-polygalacturonase, SDS-PAGE) [Aspergillus niger]; 40000 Da (1 * 40000 + 1 * 35000, endo- and exo-polygalacturonase, SDS-PAGE) [Aspergillus niger]
pH optimum: 4.5 [Aspergillus niger]
Temperature optimum: 40 °C [Aspergillus niger]
pH stability: 4-5 (the immobilized polygalacturonase is stable between pH 4.0 and 5.0. The enzyme is however more stable at pH 5.0) [Aspergillus niger]
Thermal stability: 50-70 °C (the immobilized polygalacturonase is most stable at 50°C and least stable at 70°C) [Aspergillus niger]
Stability: calcium alginate-immobilized polygalacturonase exhibits more stability to changes in pH than the temperature. The activity of the immobilized polygalacturonase reduces to 34.56% and 14.81% of the initial activity in the second and third catalytic cycles, respectively [Aspergillus niger]
Purification: ammonium sulfate precipitation, DEAE-Sepharose column chromatography, and Sephadex G-75 gel filtration [Aspergillus niger]
Names used: exo polygalacturonase [Aspergillus niger]; exoPG [Aspergillus niger]; pectinase [Aspergillus niger]

Buga, M.; Ibrahim, S.; Nok, A. Partially purified polygalacturonase from Aspergillus niger (SA6) (2010), Afr. J. Biotechnol., 9, 8944-8954.
Organisms: Aspergillus niger, Aspergillus niger SA6
Substrates and products: citric pectin + H2O -> D-galacturonic acid + ? [Aspergillus niger, Aspergillus niger SA6]
Specific activity: 26.99 µmol/min/mg (crude enzyme, at pH 4.5 and 40°C) [Aspergillus niger]; 246 µmol/min/mg (after 9.1fold purification, at pH 4.5 and 40°C) [Aspergillus niger]
Subunits: heterodimer (1 * 40000 + 1 * 35000, dimeric protein consisting of both endo- and exo-polygalacturonase activities, SDS-PAGE) [Aspergillus niger]
Molecular weight: 35000 Da (1 * 40000 + 1 * 35000, dimeric protein consisting of both endo- and exo-polygalacturonase activities, SDS-PAGE) [Aspergillus niger]; 40000 Da (1 * 40000 + 1 * 35000, dimeric protein consisting of both endo- and exo-polygalacturonase activities, SDS-PAGE) [Aspergillus niger]
pH optimum: 4.5 [Aspergillus niger]
pH range: 4-5 [Aspergillus niger]
Temperature optimum: 40 °C [Aspergillus niger]
Temperature range: 30-50 °C [Aspergillus niger]
Thermal stability: 30-70 °C (about 55% activity at 30-40°C, about 45% activity at 50°C, about 25% activity at 60°C, about 15% activity at 70°C) [Aspergillus niger]
Stability: stability studies of the enzyme at different pH values after 24 h of incubation at room temperature give the highest percentage residual activities as follows: 23.01% at pH 4.5 in acetate, 28.32% at pH 7.0 in phosphate, and 22.13% at pH 7.5 in Tris-HCl [Aspergillus niger]
Purification: ammonium sulfate precipitation, DEAE-Sepharose column chromatography, and Sephadex G-75 gel filtration [Aspergillus niger]
Names used: exoPG [Aspergillus niger]

Buyukkileci, A.; Canan, T.; Fernandez-Lahore, M. Enhanced production of exo-polygalacturonase from agro-based products by Aspergillus sojae (2011), BioResources, 6, 3452-3468.
Organisms: Aspergillus sojae, Aspergillus sojae ATCC 20235
Expression: up-regulated (using orange peel as carbon source, sugar beet syrup as simple sugar source and potassium phosphate as phosphate source yields the highest enzyme production and activity. Highest enzyme production is obtained at pH 2.0 in 72 h) [Aspergillus sojae]
Names used: Exo-PG [Aspergillus sojae]; exo-polygalacturonase [Aspergillus sojae]; poly-(1-4)-alpha-D-galactosiduronate glycanohydrolase [Aspergillus sojae]

Dong, Z.; Wang, Z. Isolation and characterization of an exopolygalacturonase from Fusarium oxysporum f.sp. cubense race 1 and race 4 (2011), BMC Biochem., 12, 51.
Organisms: Fusarium oxysporum f. sp. cubense
Protein: D1MI97, D2KKQ2 (D1MI97: race 4; D2KKQ2: race 1)
Substrates and products: polygalacturonate + H2O -> D-galacturonic acid + ?
Function: physiological function (recombinant PGC2 protein can induce tissue maceration and necrosis in banana plants)
Post-translational modification: glycoprotein
Subunits: monomer (1 * 63000, SDS-PAGE)
Molecular weight: 51700 Da (calculated from amino acid sequence and determined by electrospray ionization mass spectrometry); 63000 Da (1 * 63000, SDS-PAGE)
pH optimum: 5
Temperature optimum: 50 °C
pI: 8.3 (calculated from amino acid sequence)
pH stability: 3-6 (recombinant enzyme retains more than 70% activity at pH 3.0-6.0 after 24 h at 4°C)
Thermal stability: 10-50 °C (recombinant enzyme retains more than 50% activity at 10-50°C in 100 mM potassium phosphate buffer, pH 5.0, after 2 h incubation)
Cloning: expressed in Pichia pastoris strains of SMD1168
Purification: ultrafiltration, Sepharose FF CM Hitrap column chromatography, and Sephacryl S-100 gel filtration; ultrfiltration, Sepharose FF CM Hitrap column chromatography, and Sephacryl S-100 gel filtration
Names used: exoPG; exopolygalacturonase; PGC2

Swain, M.; Ray, R. Production, characterization and application of a thermostable exo-polygalacturonase by Bacillus subtilis CM5 (2010), Food Biotechnol., 24, 37-50.
Organisms: Bacillus subtilis, Bacillus subtilis CM5
Substrates and products: citric pectin + H2O -> D-galacturonic acid + ? [Bacillus subtilis, Bacillus subtilis CM5]
Expression: down-regulated (ammonium chloride and urea (1%) inhibit enzyme production) [Bacillus subtilis]; up-regulated (the optimum temperature, pH, and incubation period for optimum enzyme production (82.0-83.2 units) are 50°C, 7.0, and 36 h, respectively. Bacillus subtilis produces more exo-PG in culture medium with peptone (1%) than other nitrogen sources such as beef extract, casein, yeast extract, ammonium sulfate, and ammonium acetate) [Bacillus subtilis]
Subunits: x * 56000, SDS-PAGE [Bacillus subtilis]
Molecular weight: 56000 Da (x * 56000, SDS-PAGE) [Bacillus subtilis]
pH optimum: 7 [Bacillus subtilis]
Temperature optimum: 50 °C [Bacillus subtilis]
Thermal stability: 60-70 °C (when the crude enzyme is heated at 60°C for 30 min, 80% of the original activity is lost, and at incubation at 70°C for 30 min., the enzyme activity is abolished) [Bacillus subtilis]
Purification: ammonium sulfate precipitation and DEAE cellulose column chromatography [Bacillus subtilis]
Names used: Exo-PG [Bacillus subtilis]; exo-polygalacturonase [Bacillus subtilis]

Patil, N.; Patil, K.; Chaudhari, B.; Chincholkar, S. Production, Purification of exo-polygalacturonase from soil isolate Paecilomyces variotii NFCCI 1769 and its application (2012), Indian J. Microbiol., 52, 240-246.
Organisms: Paecilomyces variotii
Substrates and products: citric pectin + H2O -> D-galacturonic acid + ?
Specific activity: 2.35 µmol/min/mg (crude extract, at pH 6.0 and 30°C); 98.49 µmol/min/mg (after 42.91fold purification, at pH 6.0 and 30°C)
Subunits: x * 39400, SDS-PAGE
Molecular weight: 39400 Da (x * 39400, SDS-PAGE)
pH optimum: 6
Temperature optimum: 35 °C
Thermal stability: 10-30 °C
Purification: ammonium sulfate precipitation, carboxymethylcellulose column chromatography, and Sephadex G-100 gel filtration
Names used: exo-poly alpha galactouronosidase; exo-polygalacturonase; exoPG

Kar, S.; Ray, R. Purification, characterization and application of thermostable exo-polygalacturonase from Streptomyces erumpens MTCC 7317 (2011), J. Food Biochem., 35, 133-147.
Organisms: Streptomyces erumpens, Streptomyces erumpens MTCC 7317
Expression: up-regulated (optimum production of extracellular exo-polygalacturonase occurs after 36 h, at pH 7.0 and 50°C. Enzyme production is higher in beef extract (1%) as nitrogen source as compared with others (casein, peptone, yeast extract, or ammonium nitrate)) [Streptomyces erumpens]
Subunits: x * 63000, SDS-PAGE [Streptomyces erumpens]
Molecular weight: 63000 Da (x * 63000, SDS-PAGE) [Streptomyces erumpens]
Purification: ammonium sulfate precipitation [Streptomyces erumpens]
Application: food industry (exo-polygalacturonase has a wide range of applications in food processing, i.e. juice extraction, clarification of wine, bakery and distillery industries) [Streptomyces erumpens]
Names used: Exo-PG [Streptomyces erumpens]; exo-polygalacturonase [Streptomyces erumpens]

Schacht, T.; Unger, C.; Pich, A.; Wydra, K. Endo- and exopolygalacturonases of Ralstonia solanacearum are inhibited by polygalacturonase-inhibiting protein (PGIP) activity in tomato stem extracts (2011), Plant Physiol. Biochem., 49, 377-387.
Organisms: Ralstonia solanacearum
Inhibitors (-): polygalacturonase-inhibiting protein from stem extract of healthy and Ralstonia solanacearum-inoculated plants of tomato genotype King Kong2 inhibits exopolygalacturonase with increasing inhibition with higher quantities of plant extract
Expression: up-regulated (in the wild type strain the exopolygalacturonase activity is stimulated by about 50% by tomato cell wall tissue in the medium)
Names used: Exo-PG; exopolygalacturonase

Tu, T.; Bai, Y.; Luo, H.; Ma, R.; Wang, Y.; Shi, P.; Yang, P.; Meng, K.; Yao, B. A novel bifunctional pectinase from Penicillium oxalicum SX6 with separate pectin methylesterase and polygalacturonase catalytic domains (2014), Appl. Microbiol. Biotechnol., 98, 5019-5028.
Organisms: Penicillium oxalicum, Penicillium oxalicum SX6
Protein: isolated from acidic wastewater sample (pH 3.0) collected from a tin mine in Yunnan province, China [Penicillium oxalicum, Penicillium oxalicum SX6]
Natural substrates and products: the enzyme is a bifunctional protein that has both pectin methylesterase, EC 3.1.1.11, and polygalacturonase activities, EC 3.2.1.15 and EC 3.2.1.67, the ratio of pectin methylesterase activity to polygalacturonase activity is about 1:4 [Penicillium oxalicum]
Substrates and products: [(1->4)-alpha-D-galacturonide]n + H2O -> [(1->4)-alpha-D-galacturonide]n-1 + D-galacturonate [Penicillium oxalicum]
Inhibitors (-): 2-mercaptoethanol (slight inhibition) [Penicillium oxalicum]; Ag+ (strong inhibition) [Penicillium oxalicum]; Ca2+ [Penicillium oxalicum]; Co2+ [Penicillium oxalicum]; Cr3+ [Penicillium oxalicum]; Cu2+ [Penicillium oxalicum]; EDTA [Penicillium oxalicum]; Fe3+ (slight inhibition) [Penicillium oxalicum]; K+ [Penicillium oxalicum]; Li+ [Penicillium oxalicum]; Mg2+ [Penicillium oxalicum]; Mn2+ (slight inhibition) [Penicillium oxalicum]; Na+ [Penicillium oxalicum]; Ni2+ [Penicillium oxalicum]; Pb2+ (strong inhibition) [Penicillium oxalicum]; SDS [Penicillium oxalicum]; Zn2+ [Penicillium oxalicum]
KM: 1.79 mg/ml with [(1->4)-alpha-D-galacturonide]n for recombinant wild-type full-length enzyme, and 1.26 mg/ml with [(1->4)-alpha-D-galacturonide]n for recombinant catalytic polygalacturonase domain, pH 5.0, 50°C [Penicillium oxalicum]
kcat: 2022 s-1 for [(1->4)-alpha-D-galacturonide]n (pH 5.0, 50°C, recombinant catalytic polygalacturonase domain) [Penicillium oxalicum]; 4068 s-1 for [(1->4)-alpha-D-galacturonide]n (pH 5.0, 50°C, recombinant wild-type full-length enzyme) [Penicillium oxalicum]
Function: evolution (the enzyme belongs to the glycoside hydrolase family GH28) [Penicillium oxalicum]; the multimodular enzyme consists of an N-terminal catalytic domain of pectin methylesterase, a Thr/Ser-rich linker region, and a C-terminal catalytic domain of polygalacturonase [Penicillium oxalicum]
Post-translational modification: glycoprotein (N-glycosylation, deglycosylation by endo-beta-N-acetylglucosaminidase H) [Penicillium oxalicum]
Subunits: the enzyme consists of an N-terminal catalytic domain of pectin methylesterase, a Thr/Ser-rich linker region, and a C-terminal catalytic domain of polygalacturonase [Penicillium oxalicum]
pH optimum: 5 [Penicillium oxalicum]
pH range: 3-6 (activity range, profile overview) [Penicillium oxalicum]
Temperature optimum: 50 °C [Penicillium oxalicum]
Temperature range: 30-60 °C (activity range, profile overview) [Penicillium oxalicum]
pH stability: 3 (purified recombinant wild-type full-length enzyme and catalytic domain of polygalacturonase, 37°C, loss of 50% activity after 1 h) [Penicillium oxalicum]; 3.5-6 (purified recombinant wild-type full-length enzyme and catalytic domain of polygalacturonase, 37°C, completely stable at) [Penicillium oxalicum]; 8 (purified recombinant wild-type full-length enzyme and catalytic domain of polygalacturonase, 37°C, inactivation after 1 h) [Penicillium oxalicum]
Thermal stability: 60 °C (purified recombinant proteins, pH 5.0, the wild-type full-length enzyme is completely stable up to, the catalytic domain of polygalacturonase loses 30% within 1 h) [Penicillium oxalicum]
Cloning: recombinant expression of the wild-type full-length enzyme and its catalytic domain of polygalacturonase in Pichia pastoris strain GS115 [Penicillium oxalicum]
Purification: recombinant wild-type full-length enzyme and isolated catalytic polygalacturonase domain from Pichia pastoris strain GS115 by ultrafiltration, gel filtration, and anion exchange chromatography, followed by deglycosylation of the proteins by endo-beta-N-acetylglucosaminidase H [Penicillium oxalicum]

Martins, E. da S.; Leite, R.S.; da Silva, R.; Gomes, E. Purification and properties of polygalacturonase produced by thermophilic fungus Thermoascus aurantiacus CBMAI-756 on solid-state fermentation (2013), Enzyme Res., 2013, 438645.
Organisms: Thermoascus aurantiacus, Thermoascus aurantiacus CBMAI-756
Natural substrates and products: [(1->4)-alpha-D-galacturonide]n + H2O -> [(1->4)-alpha-D-galacturonide]n-1 + D-galacturonate [Thermoascus aurantiacus, Thermoascus aurantiacus CBMAI-756]
Substrates and products: polygalacturonase is an endo/exoenzyme, cf. EC 3.2.1.15 [Thermoascus aurantiacus, Thermoascus aurantiacus CBMAI-756]
Metals and ions: no effect by K+ and poor effects by Ca2+ and Fe3+ at 2 mM [Thermoascus aurantiacus]
Inhibitors (-): Ag+ (18% inhibition) [Thermoascus aurantiacus]; EDTA (27% inhibition) [Thermoascus aurantiacus]; Hg2+ (complete inhibition at 2 mM) [Thermoascus aurantiacus]; Mg2+ (24% inhibition) [Thermoascus aurantiacus]; Mn2+ (77% inhibition at 2 mM) [Thermoascus aurantiacus]; Zn2+ (59% inhibition at 2 mM) [Thermoascus aurantiacus]
KM: 1.58 mg/ml with [(1->4)-alpha-D-galacturonide]n at pH 5.5, 60°C [Thermoascus aurantiacus]
Specific activity: 5352 µmol/min/mg (pH 5.5, 60°C) [Thermoascus aurantiacus]
Source tissue: on solid-state fermentation carried out in culture media containing sugar cane bagasse and orange bagasse in proportions of 30% and 70% w/w at 45°C for 4 days [Thermoascus aurantiacus]
Subunits: x * 29300, SDS-PAGE [Thermoascus aurantiacus]
Molecular weight: 29300 Da (x * 29300, SDS-PAGE) [Thermoascus aurantiacus]
pH optimum: 4.5-5.5 [Thermoascus aurantiacus]
pH range: 3-10 (the enzyme shows the highest activity between pH 4.5 and pH 5.5, and more than 80% between pH 5.0 and pH 6.5. At pH 3.0-4.5, the enzyme shows about 73% activity, at pH 10.0 44% activity) [Thermoascus aurantiacus]
Temperature optimum: 60-65 °C [Thermoascus aurantiacus]
pI: 6.6 (isoelectric focusing) [Thermoascus aurantiacus]
Thermal stability: 50-60 °C (purified enzyme, completely stable for 1 h at 50°C. At 55°C and 60°C, the activity decreases by 55% and 90%, respectively. After 50 min inactivation at 60°C) [Thermoascus aurantiacus]
Purification: native enzyme 89.2fold by gel filtration and cation exchange chromatography to homogeneity [Thermoascus aurantiacus]
Names used: Exo-PG [Thermoascus aurantiacus]; exo-polygalacturonase [Thermoascus aurantiacus]

Argolo Santos Carvalho, H.; de Andrade Silva, E.M.; Carvalho Santos, S.; Micheli, F. Polygalacturonases from Moniliophthora perniciosa are regulated by fermentable carbon sources and possible post-translational modifications (2013), Fungal Genet. Biol., 60, 110-121.
Organisms: Moniliophthora perniciosa
Protein: E2L8C7 (genes MpPG1, MpPG2 and MpPG3. Isozymes MpPG1 and MpPG3 correspond to exo-polygalacturonases, while isozyme MpPG2 corresponds to endo-polygalacturonase, EC 3.2.1.15; E2L8C7: genes MpPG1, MpPG2 and MpPG3. Isozymes MpPG1 and MpPG3 corresponds to exo-polygalacturonases, while isozyme MpPG2 corresponds to endo-polygalacturonase, EC 3.2.1.15)
Function: evolution (the isozyme sequences all contain a conserved domain of glycosyl hydrolase family 28/polygalacturonases); metabolism (isozyme protein-protein interaction network analysis, overview); active site cleft residue is D222, and as general acid catalyst residues D201/D223; active site cleft residue is D223, as general acid catalyst residues D202/D224, and as general base catalysts and residue H246, which is involved in the regeneration of the acid-base equilibrium of the catalytic aspartate; physiological function (the isozymes show different expression patterns suggesting different individual regulation, all are mainly regulated by fermentable carbon sources galactose and mannose)
Source tissue: mycelium (the isozymes show different expression patterns dependent on the medium composition, overview)
Post-translational modification: glycoprotein (isozyme MpPG1 contains one probable glycosylation site); glycoprotein (isozyme MpPG3 contains 8 probable glycosylation sites); isozyme MpPG1 contains three putative acetylation sites and two putative SUMOylation sites; isozyme MpPG3 contains three putative acetylation sites and three putative SUMOylation sites; phosphoprotein (isozyme MpPG1 contains 21 putative phosphorylation sites (7 Thr, 12 Ser, 2 Tyr)); phosphoprotein (isozyme MpPG3 contains 21 putative phosphorylation sites (5 Thr, 10 Ser, 6 Tyr))
Subunits: x * 39850, about, isozyme MpPG1, sequence calculation, isozyme MpPG1; x * 43130, about, isozyme MpPG3, sequence calculation
Molecular weight: 39850 Da (x * 39850, about, isozyme MpPG1, sequence calculation, isozyme MpPG1); 43130 Da (x * 43130, about, isozyme MpPG3, sequence calculation)
pI: 5.79 (isozyme MpPG3, sequence calculation); 8.47 (isozyme MpPG1, sequence calculation)
Cloning: isozyme MpPG1, DNA and amino acid sequence determination and analysis; isozyme MpPG3, DNA and amino acid sequence determination and analysis
Names used: MpPG1; MpPG3

Chen, Y.; Sun, D.; Zhou, Y.; Liu, L.; Han, W.; Zheng, B.; Wang, Z.; Zhang, Z. Cloning, expression and characterization of a novel thermophilic polygalacturonase from Caldicellulosiruptor bescii DSM 6725 (2014), Int. J. Mol. Sci., 15, 5717-5729.
Organisms: Caldicellulosiruptor bescii, Caldicellulosiruptor bescii DSM 6725
Protein: gene ACM61449 [Caldicellulosiruptor bescii, Caldicellulosiruptor bescii DSM 6725]
Natural substrates and products: [(1->4)-alpha-D-galacturonide]n + H2O -> [(1->4)-alpha-D-galacturonide]n-1 + D-galacturonate (the enzyme releases monogalacturonic acid from its nonreducing end) [Caldicellulosiruptor bescii, Caldicellulosiruptor bescii DSM 6725]
Substrates and products: the enzyme is specifically active towards the alpha-1,4-galacturonic acid linkages of galactopolysaccharides, no activity on Avicel, carboxymethyl cellulose, xylan, glucan, and soluble starch. A higher degree of pectin methylation corresponds to a lower activity of the enzyme [Caldicellulosiruptor bescii, Caldicellulosiruptor bescii DSM 6725]; [(1->4)-alpha-D-galacturonide]n + H2O -> [(1->4)-alpha-D-galacturonide]n-1 + D-galacturonate (the enzyme releases monogalacturonic acid from its nonreducing end, galacturonic acid is the only product of degradation) [Caldicellulosiruptor bescii, Caldicellulosiruptor bescii DSM 6725]
Inhibitors (-): Ba2+ (68% inhibition at 1 mM) [Caldicellulosiruptor bescii]; Ca2+ (48% inhibition at 1 mM) [Caldicellulosiruptor bescii]; Cd2+ (complete inhibition at 1 mM) [Caldicellulosiruptor bescii]; Cu2+ (complete inhibition at 1 mM) [Caldicellulosiruptor bescii]
Function: physiological function (the polygalacturonase catalyzes the hydrolysis of the homo-galacturonan skeleton) [Caldicellulosiruptor bescii]
Subunits: x * 50000, recombinant His-tagged enzyme, SDS-PAGE, x * 51000, about, sequence calculation of mature enzyme [Caldicellulosiruptor bescii]
Molecular weight: 50000 Da (x * 50000, recombinant His-tagged enzyme, SDS-PAGE, x * 51000, about, sequence calculation of mature enzyme) [Caldicellulosiruptor bescii]; 51000 Da (x * 50000, recombinant His-tagged enzyme, SDS-PAGE, x * 51000, about, sequence calculation of mature enzyme) [Caldicellulosiruptor bescii]
pH optimum: 5.2 [Caldicellulosiruptor bescii]
Temperature optimum: 72 °C [Caldicellulosiruptor bescii]
Temperature range: 65-75 °C (over 90% of maximal activity within this range) [Caldicellulosiruptor bescii]
pH stability: 5-5.5 (purified recombinant His-tagged enzyme, 80% activity remaining) [Caldicellulosiruptor bescii]
Thermal stability: 70 °C (purified recombinant His-tagged enzyme, half-life is 14 h) [Caldicellulosiruptor bescii]; 80 °C (purified recombinant His-tagged enzyme, half-life is 90 min) [Caldicellulosiruptor bescii]
Cloning: gene ACM61449, DNA and amino acid sequence determination and analysis, phylogenetic tree, recombinant expression of His-tagged enzyme in Escherichia coli strain origami(DE3) [Caldicellulosiruptor bescii]
Purification: recombinant His-tagged enzyme from Escherichia coli strain origami(DE3) by heat treatment for 30 min at 70°C, and nickel affinity chromatography [Caldicellulosiruptor bescii]
Names used: CbPelA [Caldicellulosiruptor bescii]; EPG [Caldicellulosiruptor bescii]; exo-polygalacturonase [Caldicellulosiruptor bescii]

Kant, S.; Vohra, A.; Gupta, R. Purification and physicochemical properties of polygalacturonase from Aspergillus niger MTCC 3323 (2013), Protein Expr. Purif., 87, 11-16.
Organisms: Aspergillus niger, Aspergillus niger MTCC 3323
Natural substrates and products: the enzyme catalyzes the hydrolytic cleavage of the polygalacturonic acid chain [Aspergillus niger]
Substrates and products: amylopectin + H2O -> ? [Aspergillus niger]; dextrose agar + H2O -> ? (potato dextrose agar, low activity) [Aspergillus niger]; pectin + H2O -> ? (citrus or apple pectin) [Aspergillus niger]; polygalacturonic acid + H2O -> galacturonic acid [Aspergillus niger]
Metals and ions: Cu2+ (activates) [Aspergillus niger]; Mg2+ (activates) [Aspergillus niger]
Inhibitors (-): Al3+ [Aspergillus niger]; Ca2+ [Aspergillus niger]; Fe2+ [Aspergillus niger]; K+ [Aspergillus niger]; Mn2+ [Aspergillus niger]; Zn2+ [Aspergillus niger]
KM: 0.083 mg/ml with polygalacturonic acid at pH 4.8, 45°C [Aspergillus niger]
Specific activity: 54.3 µmol/min/mg (purified enzyme, pH 4.8, 45°C, substrate polygalacturonic acid) [Aspergillus niger]
Subunits: heterodimer (1 * 34000 + 1 * 69000, SDS-PAGE) [Aspergillus niger]
Molecular weight: 34000 Da (1 * 34000 + 1 * 69000, SDS-PAGE) [Aspergillus niger]; 69000 Da (1 * 34000 + 1 * 69000, SDS-PAGE) [Aspergillus niger]; 106000 Da (native PAGE) [Aspergillus niger]
pH optimum: 4.8 [Aspergillus niger]
pH range: 3.5-6.5 (over 50% of maximal acitivity at pH 3.5-6.0, 32% at pH 6.5) [Aspergillus niger]
Temperature optimum: 45 °C [Aspergillus niger]
pH stability: 4-5.5 (purified enzyme, 1 h, stable at) [Aspergillus niger]
Thermal stability: 4 °C (purified enzyme, half-life is 104 h) [Aspergillus niger]; 25 °C (purified enzyme, half-life is 3 h) [Aspergillus niger]
Purification: native enzyme 6.5fold by ethanol precipitation and gel filtration to homogeneity [Aspergillus niger]
Application: food industry (the enzyme is used for guava juice extraction and clarification. The recovery of juice of enzymatically treated pulp increases from 6% to 23%. Addition of purified enzyme increases the%T650 from 2.5 to 20.4 and °Brix from 1.9 to 4.8. The pH of the enzyme treated juice decreases from 4.5 to 3.02) [Aspergillus niger]

Mertens, J.A. Kinetic properties of two Rhizopus exo-polygalacturonase enzymes hydrolyzing galacturonic acid oligomers using isothermal titration calorimetry (2013), Appl. Biochem. Biotechnol., 170, 2009-2020.
Organisms: Rhizopus arrhizus
Protein: G6F64_004342 (Q5W9U0) (two isozymes RPG15 and RPG16)
Natural substrates and products: [(1->4)-alpha-D-galacturonide]n + H2O -> [(1->4)-alpha-D-galacturonide]n-1 + D-galacturonate
Substrates and products: [(1->4)-alpha-D-galacturonide]2 + H2O -> 2 D-galacturonate; [(1->4)-alpha-D-galacturonide]3 + H2O -> [(1->4)-alpha-D-galacturonide]2 + D-galacturonate; [(1->4)-alpha-D-galacturonide]n + H2O -> [(1->4)-alpha-D-galacturonide]n-1 + D-galacturonate (the two Rhizopus oryzae exo-polygalacturonase isozymes act on galacturonic acid oligomers, isothermal titration calorimetry analysis, overview)
Inhibitors (-): D-galacturonate (product inhibition)
Ki: 0.501 mM for D-galacturonate (isozyme RPG16, pH 4.0, 30°C); 0.886 mM for D-galacturonate (isozyme RPG15, pH 4.0, 30°C)
KM: thermodynamic parameters of a series of galacturonic acid oligomers binding to isozyme RPG15, overview; 0.0092 mM for [(1->4)-alpha-D-galacturonide]3 (isozyme RPG15, pH 4.0, 30°C); 0.016 mM for [(1->4)-alpha-D-galacturonide]2 (isozyme RPG16, pH 4.0, 30°C); 0.055 mM for [(1->4)-alpha-D-galacturonide]2 (isozyme RPG15, pH 4.0, 30°C)
kcat: 3.9 s-1 for [(1->4)-alpha-D-galacturonide]2 (isozyme RPG16, pH 4.0, 30°C); 10.3 s-1 for [(1->4)-alpha-D-galacturonide]2 (isozyme RPG15, pH 4.0, 30°C); 10.7 s-1 for [(1->4)-alpha-D-galacturonide]3 (isozyme RPG15, pH 4.0, 30°C)
Function: evolution (the enzyme belongs to the glycosyl hydrolase 28 family, GH28)
Variants: D210N (isozyme RPG15 mutant, the mutant shows a 5000fold reduced specific activity relative to the wild-type, rendering the enzyme essentially inactive)
pH optimum: 4 (assay at)
Temperature optimum: 30 °C (assay at)
Names used: Exo-PG; exo-polygalacturonase; RPG15; RPG16

Yadav, S.; Anand, G.; Dubey, A.; Yadav, D. Purification and characterization of an exo-polygalacturonase secreted by Rhizopus oryzae MTCC 1987 and its role in retting of Crotalaria juncea fibre (2012), Biologia, 67, 1069-1074.
Organisms: Rhizopus arrhizus, Rhizopus arrhizus MTCC 1987
Substrates and products: [(1->4)-alpha-D-galacturonide]n + H2O -> [(1->4)-alpha-D-galacturonide]n-1 + D-galacturonate (citrus polygalacturonic acid) [Rhizopus arrhizus, Rhizopus arrhizus MTCC 1987]
Metals and ions: Co2+ (activates) [Rhizopus arrhizus]; Mn2+ (activates) [Rhizopus arrhizus]; poor activation by Na+ and potassium ferrocyanide [Rhizopus arrhizus]
Inhibitors (-): Ag+ (complete inhibition at 1 mM) [Rhizopus arrhizus]; Ca2+ [Rhizopus arrhizus]; EDTA [Rhizopus arrhizus]; Hg2+ (complete inhibition at 1 mM) [Rhizopus arrhizus]; KMnO4 (complete inhibition at 1 mM) [Rhizopus arrhizus]; poor inhibitory effects by K+ and Mg2+ [Rhizopus arrhizus]; NaN3 [Rhizopus arrhizus]
KM: 2.7 mg/ml with citrus polygalacturonic acid, pH 5.0, 50°C [Rhizopus arrhizus]
kcat: 2230 s-1 for [(1->4)-alpha-D-galacturonide]n (pH 5.0, 50°C) [Rhizopus arrhizus]
Specific activity: 60.5 µmol/min/mg (with citrus polygalacturonic acid, pH 5.0, 50°C) [Rhizopus arrhizus]
Function: physiological function (the enzyme plays a role in retting of Crotalaria juncea fibre) [Rhizopus arrhizus]
Localisation: extracellular (the enzyme is secreted) [Rhizopus arrhizus]
Source tissue: submerged fermentation [Rhizopus arrhizus]
Subunits: x * 75500, SDS-PAGE [Rhizopus arrhizus]
Molecular weight: 75500 Da (x * 75500, SDS-PAGE) [Rhizopus arrhizus]
pH optimum: 5 [Rhizopus arrhizus]
Temperature optimum: 50 °C [Rhizopus arrhizus]
pH stability: 5-12 (purified enzyme, 24 h, almost completely stable at) [Rhizopus arrhizus]
Thermal stability: 30 °C (purified enzyme, 2 h, completely stable at) [Rhizopus arrhizus]
Purification: native extracelluar enzyme 16.3fold by ammonium sulfate fractionation and anion exchange chromatography to homogeneity [Rhizopus arrhizus]
Names used: exo-polygalacturonase [Rhizopus arrhizus]

Yuan, P.; Meng, K.; Wang, Y.; Luo, H.; Shi, P.; Huang, H.; Bai, Y.; Yang, P.; Yao, B. A protease-resistant exo-polygalacturonase from Klebsiella sp. Y1 with good activity and stability over a wide pH range in the digestive tract (2012), Biores. Technol., 123, 171-176.
Organisms: Klebsiella sp. Y1, Klebsiella sp. Y1 CGMCC 4433
Protein: J9QQ32 (gene pgu B) [Klebsiella sp. Y1, Klebsiella sp. Y1 CGMCC 4433]
Substrates and products: the enzyme is a strict exo-type polygalacturonase and reduces the viscosity of polygalacturonic acid (1.0%, w/v) by 15.6% [Klebsiella sp. Y1, Klebsiella sp. Y1 CGMCC 4433]; [(1->4)-alpha-D-galacturonide]n + H2O -> [(1->4)-alpha-D-galacturonide]n-1 + D-galacturonate (polygalacturonnic acid) [Klebsiella sp. Y1, Klebsiella sp. Y1 CGMCC 4433]
Activators (+): 2-mercaptoethanol (slight activation at 5 mM) [Klebsiella sp. Y1]
Inhibitors (-): Ca2+ (83% inhibition at 5 mM) [Klebsiella sp. Y1]; Co2+ (90% inhibition at 5 mM) [Klebsiella sp. Y1]; Cr3+ (90% inhibition at 5 mM) [Klebsiella sp. Y1]; Cu2+ (complete inhibition at 5 mM) [Klebsiella sp. Y1]; EDTA (8% inhibition at 5 mM) [Klebsiella sp. Y1]; Fe3+ (40% inhibition at 5 mM) [Klebsiella sp. Y1]; K+ (25% inhibition at 5 mM) [Klebsiella sp. Y1]; Li+ (33% inhibition at 5 mM) [Klebsiella sp. Y1]; Mg2+ (36% inhibition at 5 mM) [Klebsiella sp. Y1]; Mn2+ (64% inhibition at 5 mM) [Klebsiella sp. Y1]; Na+ (29% inhibition at 5 mM) [Klebsiella sp. Y1]; Ni2+ (94% inhibition at 5 mM) [Klebsiella sp. Y1]; Pb2+ (88% inhibition at 5 mM) [Klebsiella sp. Y1]; SDS (83% inhibition at 5 mM) [Klebsiella sp. Y1]; Zn2+ (90% inhibition at 5 mM) [Klebsiella sp. Y1]
Specific activity: 47 µmol/min/mg (purified recombinant His-tagged enzyme, substrate [(1->4)-alpha-D-galacturonide]n, pH 6.0, 40°C) [Klebsiella sp. Y1]
Function: evolution (the enzyme belongs to the glycosyl hydrolase 28 family, GH28) [Klebsiella sp. Y1]
Localisation: predicted presence of a putative signal peptide at residues 1-24 [Klebsiella sp. Y1]
Subunits: x * 72200, about, sequence calculation [Klebsiella sp. Y1]
Molecular weight: 72200 Da (x * 72200, about, sequence calculation) [Klebsiella sp. Y1]
pH optimum: 6 [Klebsiella sp. Y1]
pH range: 2-12 (35% of maximal ativity within this range) [Klebsiella sp. Y1]
Temperature optimum: 40-50 °C [Klebsiella sp. Y1]
Temperature range: 70 °C (activity range, recombinant enzyme) [Klebsiella sp. Y1]
pI: 5.5 (sequence calculation) [Klebsiella sp. Y1]
pH stability: 1.5-6.8 (under simulated alimentary tract conditions, the enzyme is very stable and active showing over 25% activity from pH 1.5 to pH 6.8) [Klebsiella sp. Y1]; 2-12 (purified recombinant His-tagged enzyme, 37°C, 1 h, over 30% activity remaining) [Klebsiella sp. Y1]; 3-9 (purified recombinant His-tagged enzyme, 37°C, 1 h, over 65% activity remaining) [Klebsiella sp. Y1]
Thermal stability: 50-60 °C (purified recombinant His-tagged enzyme, pH 6.0, 5-10 min, stable at 50°C, loss of over 80% activity at 60°C) [Klebsiella sp. Y1]
Cloning: gene pgu B, DNA and amino acid sequence determination and analysis, recombinant expression of His-tagged enzyme in Escherichia coli strain BL21DE3 [Klebsiella sp. Y1]
Purification: recombinant His-tagged enzyme from Escherichia coli strain BL21DE3 by ncikel affinity chromatography [Klebsiella sp. Y1]
Names used: exo-PGU B [Klebsiella sp. Y1]; exo-polygalacturonase [Klebsiella sp. Y1]